MNXR189571: Glycerol-3-galactose transport to cytosol from plastid

Reaction: Galactosylglycerol (MNXM1102734) [side 1] = Galactosylglycerol (MNXM1102734) [side 2]
Mass and charge balanced. Transport between compartments.
Compounds:
- Galactosylglycerol (MNXM1102734; biggM:ggl)

The same reaction in each source database:
- BiGG G3MGt_c (Glycerol-3-galactose transport to cytosol from plastid): Galactosylglycerol C9H18O8 [cytosol] = Galactosylglycerol C9H18O8 [chloroplast]
